Organism: Pyrobaculum arsenaticum (strain DSM 13514 / JCM 11321 / PZ6)

Sub-pathway: D-glyceraldehyde 3-phosphate and acetaldehyde from 2-deoxy-alpha-D-ribose 1-phosphate
Step 2 of 2: Deoxyribose-phosphate aldolase, gene deoC (Pars_0301), UniProt A4WHP7, EC 4.1.2.4
  2-deoxy-D-ribose 5-phosphate = D-glyceraldehyde 3-phosphate + acetaldehyde [RHEA:12821]
  Location: Cytoplasm
  Evidence for the pathway: by sequence model

Pathway: 2-deoxy-D-ribose 1-phosphate degradation (carbohydrate degradation) in Pyrobaculum arsenaticum (strain DSM 13514 / JCM 11321 / PZ6).
